Shared biochemical pathway for omega-6 and omega-3 processing
Country-level incidence of Alzheimer disease and related dementias is associated with increased omega-6-PUFA consumption. Timothy H. Ciesielski, et al. Commun Med (Lond). 2025;5(NA). PMC12314086, F1

This lipid processing pathway is central to research in omega-3 and omega-6. The same set of enzymes process both of these lipid classes, and thus an excess of omega-6 can alter and impair omega-3 processing. In short, an imbalance in substrates can produce a corresponding imbalance in products. The omega-6 products are largely proinflammatory mediators, while the omega-3 products are primarily inflammation resolving factors. This biochemistry predicts that excess omega-6 will drive excess inflammation. This figure is adapted from ref. 52 (reuse under the Creative Commons Attribution license; http://creativecommons.org/licenses/by/4.0/)
